Regulator: MEF2C (myocyte enhancer factor 2C)
Organism: Homo sapiens
Source: CollecTRI2
Regulator class: DNA-binding transcription factor
Content: signed links from curated resources and from text mining of abstracts (ExTRI2); counts in brackets are statements of an increase or a decrease

Activated targets (155):
- A2M: ExTRI2 (2 up, 0 down); PMID 24988463
- ADIPOQ: ExTRI2; PMID 33359123
- ADORA1: ExTRI2; PMID 37083538
- ANGPT1: ExTRI2 (2 up, 0 down); PMID 10395786
- AQP1: ExTRI2 (7 up, 1 down); PMID 26923194, 34476932, 31254364
- ARC: ExTRI2; PMID 32393578
- ARHGEF25: ExTRI2; PMID 22449701
- ARR3: ExTRI2; PMID 28017720
- ART1: ExTRI2; PMID 18939989
- ASCL1 (achaete-scute family bHLH transcription factor 1): ExTRI2 (3 up, 0 down); PMID 10781804, 17728141
- AUTS2: ExTRI2; PMID 27322685
- BACE2: ExTRI2; PMID 35130621
- BCL2: ExTRI2; PMID 31167905, 35536646
- BCO1: ExTRI2, Pavlidis2021 (2 up, 0 down); PMID 16504037
- BDNF: ExTRI2 (2 up, 0 down); PMID 22973001, 32393578
- BGLAP: ExTRI2, Pavlidis2021 (3 up, 0 down); PMID 21652706
- BMP2 (bone morphogenetic protein 2): ExTRI2, GEREDB; PMID 20412016
- BMP4: ExTRI2; PMID 17003108
- CALR: ExTRI2, Pavlidis2021 (2 up, 0 down); PMID 15998798, 16546685
- CCND1: ExTRI2; PMID 25448741
- CD14 (CD14 molecule): ExTRI2 (2 up, 0 down); PMID 25448741
- CDKL5: ExTRI2, TRRUST, SIGNOR, GEREDB (6 up, 0 down); PMID 20513142, 22670137
- CDKN1B: ExTRI2; PMID 25448741
- CEBPB: ExTRI2; PMID 25448741
- CKM (creatine kinase, M-type): ExTRI2, GOA, Pavlidis2021 (2 up, 0 down); PMID 8668199, 15040454, 15930130
- CLSTN2: ExTRI2; PMID 17341303
- COL2A1: Pavlidis2021; PMID 21652706
- COLQ (collagen like tail subunit of asymmetric acetylcholinesterase): ExTRI2 (2 up, 0 down); PMID 18718538
- COX5A (cytochrome c oxidase subunit 5A): ExTRI2; PMID 38042445
- COX6A1 (cytochrome c oxidase subunit 6A1): ExTRI2; PMID 38042445
- CPT1B: ExTRI2, TRRUST, SIGNOR, NTNU Curated, DoRothEA_A (6 up, 1 down); PMID 15356291, 25213552
- CSRP3: ExTRI2, NTNU Curated (5 up, 0 down); PMID 18987887
- CTNNA3: ExTRI2, SIGNOR (3 up, 0 down); PMID 21598020, 15302915
- CXCR4: ExTRI2 (2 up, 0 down); PMID 33425898
- CXCR5: ExTRI2; PMID 27909439
- DCTN6: ExTRI2; PMID 25448741
- DES: ExTRI2, TFactS, Pavlidis2021 (8 up, 0 down); PMID 8062833, 27292777, 8626009, 10207130
- DLX5 (distal-less homeobox 5): ExTRI2, GEREDB, Pavlidis2021 (3 up, 0 down); PMID 17420000
- DLX6: ExTRI2, GEREDB, Pavlidis2021 (3 up, 0 down); PMID 17420000
- EGR1: ExTRI2; PMID 32714604
- ERRFI1: ExTRI2 (2 up, 0 down); PMID 29714661
- FMN1: ExTRI2; PMID 36014574
- FOS: ExTRI2, NTNU Curated (4 up, 0 down); PMID 11846562, 31474861, 33424022
- FPGT-TNNI3K: GEREDB; PMID 18021318
- FRZB: ExTRI2, Pavlidis2021; PMID 22161640
- FSD1: ExTRI2; PMID 23055528
- GATA4: ExTRI2 (3 up, 0 down); PMID 36188117, 17003108, 26626177
- GJA1: ExTRI2; PMID 36188117
- GRIN1: ExTRI2, NTNU Curated (3 up, 0 down); PMID 9748305
- HAND2: ExTRI2, GEREDB; PMID 17420000
- HAPLN1: ExTRI2; PMID 23468913
- HCN4: ExTRI2, Pavlidis2021 (2 up, 0 down); PMID 23085412, 31751569
- HIF1A: ExTRI2; PMID 32605607
- HJV: ExTRI2, GEREDB (2 up, 0 down); PMID 20858542
- HLA-C: ExTRI2; PMID 36188117
- IBSP: ExTRI2, Pavlidis2021 (2 up, 0 down); PMID 21652706, 32195247, 38042445, 30980110
- ICOS: ExTRI2; PMID 34290714
- IL10: ExTRI2 (2 up, 0 down); PMID 34290714, 34476932
- IL12A: ExTRI2 (2 up, 0 down); PMID 35194174
- IL7R: ExTRI2; PMID 35536646
- IRF4: ExTRI2; PMID 26660426, 33298918
- ISL1: ExTRI2; PMID 25522363
- JAG1: ExTRI2; PMID 29501773
- JCHAIN: ExTRI2, NTNU Curated, Pavlidis2021 (2 up, 0 down); PMID 9748293, 19467243
- JUN (Jun proto-oncogene, AP-1 transcription factor subunit): ExTRI2, TRRUST, GOA, SIGNOR, Pavlidis2021, DoRothEA_A (16 up, 4 down); PMID 10523670, 12054430, 10849446, 7760790, 9069290, 9252389, 14515274, 11877423 and 3 more
- KCNN3: ExTRI2; PMID 33186592
- KLF2: ExTRI2, DoRothEA_A (10 up, 0 down); PMID 25474999, 35729843, 26195219, 28751752, 25054639, 19696400, 16166637, 18792406 and 1 more
- KLF4: ExTRI2; PMID 24797675, 26612856
- LDLR: ExTRI2; PMID 28878225
- LEF1: Pavlidis2021; PMID 22161640
- LMOD3: ExTRI2 (2 up, 0 down); PMID 25774500, 27632998
- LRRC10: ExTRI2; PMID 21345312
- MAPK7: TRRUST; PMID 11158308
- MATN1: ExTRI2; PMID 9614136
- MB: ExTRI2 (2 up, 0 down); PMID 11279187, 16419034, 22361433
- MECP2: ExTRI2, TRRUST, SIGNOR, GEREDB (6 up, 0 down); PMID 20513142, 22670137
- MEF2A: ExTRI2 (3 up, 0 down); PMID 7679508, 11904443, 7700509
- MFGE8: ExTRI2; PMID 36939201
- MIR133B: ExTRI2; PMID 34184741
- MIR206 (microRNA 206): ExTRI2 (2 up, 0 down); PMID 32605607, 23055528
- MIRLET7C: ExTRI2 (2 up, 0 down); PMID 32960786
- MMP13 (matrix metallopeptidase 13): ExTRI2 (4 up, 0 down); PMID 28973134
- MMP20: ExTRI2, Pavlidis2021 (6 up, 0 down); PMID 24495128
- MOV10L1: ExTRI2 (2 up, 0 down); PMID 11397016
- MSTN: ExTRI2 (6 up, 0 down); PMID 22342668, 23185892
- MYC: ExTRI2 (4 up, 0 down); PMID 31167905, 33298918
- MYF6: ExTRI2, SIGNOR (4 up, 0 down); PMID 7739551, 9056635, 7852366
- MYH1: SIGNOR, Pavlidis2021 (3 up, 0 down); PMID 15728583, 17210568
- MYH10: SIGNOR (2 up, 0 down); PMID 15728583
- MYH2: SIGNOR (2 up, 0 down); PMID 15728583
- MYH6: ExTRI2, GEREDB (3 up, 0 down); PMID 15485823, 36167810, 34146546
- MYH7: ExTRI2 (4 up, 0 down); PMID 35406681, 27796324, 20923879, 12593764, 34146546
- MYL1: ExTRI2; PMID 19129464
- MYL11: ExTRI2; PMID 8674419
- MYL2: ExTRI2 (5 up, 0 down); PMID 7760795, 8589760
- MYOCD: ExTRI2 (4 up, 0 down); PMID 20675376, 18314011, 17021041, 22275376, 36610028
- MYOD1: ExTRI2 (2 up, 0 down); PMID 10617583, 22279050, 10973962
- MYOG: ExTRI2, GEREDB, Pavlidis2021 (10 up, 0 down); PMID 10617583, 18086704, 32736694, 33826201, 15546868, 9488475, 20498275, 8392225 and 5 more
- MYOM1: Pavlidis2021 (2 up, 0 down); PMID 17875930
- MYOM2: ExTRI2, Pavlidis2021 (2 up, 0 down); PMID 17875930, 27292777
- MYOZ2: Pavlidis2021; PMID 17341303
- NAMPT: ExTRI2 (5 up, 0 down); PMID 23888946, 31598701
- NDUFA13: ExTRI2; PMID 38042445
- NDUFB5: ExTRI2; PMID 38042445
- NDUFB9: ExTRI2; PMID 38042445
- NDUFS3: ExTRI2; PMID 38042445
- NDUFV2: ExTRI2; PMID 38042445
- NFATC1: ExTRI2 (2 up, 0 down); PMID 33424022
- NFE2L2: ExTRI2; PMID 29743487
- NKX2-5: ExTRI2 (2 up, 0 down); PMID 36188117, 17003108, 23165293
- NOS3: ExTRI2; PMID 34363795
- NPPA: ExTRI2 (9 up, 0 down); PMID 18314011, 15485823, 10790371, 19654000, 20041152, 27796324, 12593764, 34146546
- NPY: ExTRI2; PMID 23832106
- NR4A1: ExTRI2, TRRUST, GEREDB, DoRothEA_A (10 up, 5 down); PMID 18079734, 24694307, 20197093, 37539861, 27966542, 23536182, 36283176, 26647388 and 2 more
- NRF1: ExTRI2; PMID 26897085
- NRG1: ExTRI2; PMID 27966542
- OPN1LW (opsin 1, long wave sensitive): Pavlidis2021; PMID 21715356
- PECAM1: ExTRI2 (2 up, 0 down); PMID 33425898
- PLXNA4: ExTRI2; PMID 30735130
- PPARGC1A: ExTRI2, GEREDB, Pavlidis2021 (10 up, 0 down); PMID 19553684, 12578979, 15151904, 25446185, 20359506, 26897085, 20041152, 19729597
- PTH1R (parathyroid hormone 1 receptor): Pavlidis2021; PMID 21652706
- PTP4A3: ExTRI2, NTNU Curated, Pavlidis2021 (5 up, 0 down); PMID 22073279
- RBFOX3: ExTRI2; PMID 10781804
- RBM4: ExTRI2; PMID 25826570
- RPS6KB1 (ribosomal protein S6 kinase B1): ExTRI2; PMID 20041152
- RUNX2: ExTRI2, Pavlidis2021 (9 up, 0 down); PMID 24692107, 21652706, 30843886, 30643696, 33148508, 28955690
- RYR2: ExTRI2; PMID 34146546
- SCN5A (sodium voltage-gated channel alpha subunit 5): ExTRI2 (3 up, 0 down); PMID 29678826
- SENP1: ExTRI2; PMID 25446185
- SFRP2: ExTRI2, Pavlidis2021; PMID 22161640
- SGCA: Pavlidis2021; PMID 25091331
- SLC22A5: ExTRI2 (3 up, 0 down); PMID 36293168
- SLC2A4: ExTRI2, Pavlidis2021 (10 up, 1 down); PMID 9603935, 26455966, 19321702, 11274399, 10825161, 26453063, 17164432, 37056927 and 5 more
- SLC6A6: ExTRI2; PMID 16318624
- SLC8A1: ExTRI2; PMID 21931829
- SMYD1: ExTRI2, Pavlidis2021 (4 up, 0 down); PMID 15890826
- SNAI1: ExTRI2; PMID 24920580
- SOCS2: ExTRI2; PMID 25858143
- SOST: ExTRI2, TRRUST, DoRothEA_A (10 up, 4 down); PMID 17696759, 25271055, 22161640, 23956082, 38042445, 26361013, 22886088, 25056116 and 3 more
- SOX9: ExTRI2; PMID 35229259
- SP7: Pavlidis2021; PMID 21652706
- TAGLN2: ExTRI2; PMID 36014574
- TCEAL7 (transcription elongation factor A like 7): ExTRI2; PMID 35336819
- TFAM: ExTRI2; PMID 26897085
- TGFB1: ExTRI2; PMID 23467414
- TNFSF11: ExTRI2; PMID 24934156
- TNNI3: ExTRI2, NTNU Curated (2 up, 0 down); PMID 9738004, 28382690
- TNNI3K: ExTRI2, NTNU Curated, Pavlidis2021 (3 up, 0 down); PMID 18021318
- TNNT2: ExTRI2; PMID 31140610, 18951515, 36610028
- TTN: ExTRI2; PMID 36610028, 34146546
- UCP1: ExTRI2; PMID 28288167
- UQCRB: ExTRI2; PMID 38042445
- VEGFA: ExTRI2, TRRUST (2 up, 0 down); PMID 18450586, 10395786
- VIM: ExTRI2 (2 up, 0 down); PMID 9224633, 37762600
- XIRP1: ExTRI2; PMID 16708114

Repressed targets (35):
- RUBCN (rubicon autophagy regulator): ExTRI2; PMID 37640194
- HDAC9 (histone deacetylase 9): ExTRI2; PMID 34290714
- DLG4 (discs large MAGUK scaffold protein 4): ExTRI2 (1 up, 1 down); PMID 28025327, 23260144
- MMP10 (matrix metallopeptidase 10): ExTRI2 (1 up, 2 down); PMID 24884523, 29322514
- CCN2 (cellular communication network factor 2): ExTRI2; PMID 28711329
- FN1 (fibronectin 1): ExTRI2; PMID 28711329
- MYOC (myocilin): ExTRI2 (2 up, 1 down); PMID 32132110
- PDE3A (phosphodiesterase 3A): ExTRI2; PMID 17272811
- MAPK15 (mitogen-activated protein kinase 15): ExTRI2; PMID 28017720
- GNRH1 (gonadotropin releasing hormone 1): ExTRI2 (0 up, 2 down); PMID 12138087
- PDE6H (phosphodiesterase 6H): ExTRI2; PMID 28017720
- SOX2 (SRY-box transcription factor 2): ExTRI2; PMID 38123360
- IL1B (interleukin 1 beta): ExTRI2 (0 up, 2 down); PMID 34476932, 36931617
- TNFRSF11B (TNF receptor superfamily member 11b): ExTRI2; PMID 22161640
- RHO (rhodopsin): ExTRI2, NTNU Curated, Pavlidis2021 (1 up, 3 down); PMID 21715356, 21849497
- OPN1MW (opsin 1, medium wave sensitive): ExTRI2, NTNU Curated (1 up, 1 down); PMID 21715356, 28017720
- VGLL2 (vestigial like family member 2): GEREDB; PMID 19833199
- AMPD1 (adenosine monophosphate deaminase 1): ExTRI2, Pavlidis2021 (3 up, 1 down); PMID 26101156
- ADIPOR1 (adiponectin receptor 1): ExTRI2 (2 up, 1 down); PMID 36641076, 33359123
- ACTR5 (actin related protein 5): ExTRI2; PMID 36610028
- PRDM16 (PR/SET domain 16): ExTRI2 (0 up, 2 down); PMID 23196844, 28288167
- RGR (retinal G protein coupled receptor): ExTRI2, NTNU Curated, Pavlidis2021 (0 up, 3 down); PMID 21715356
- TNF (tumor necrosis factor): ExTRI2 (0 up, 2 down); PMID 34476932, 14515274, 36931617
- HMOX1 (heme oxygenase 1): ExTRI2; PMID 22521302
- IL6 (interleukin 6): ExTRI2 (3 up, 1 down); PMID 19907005, 34476932
- NOTCH3 (notch receptor 3): ExTRI2; PMID 23055528
- NOS2 (nitric oxide synthase 2): ExTRI2; PMID 38180567
- CDH1 (cadherin 1): ExTRI2 (3 up, 1 down); PMID 33984142
- HDAC5 (histone deacetylase 5): ExTRI2; PMID 28332716
- CD274 (CD274 molecule): ExTRI2; PMID 30670970
- MEOX2 (mesenchyme homeobox 2): ExTRI2; PMID 7623821
- CDKN1A (cyclin dependent kinase inhibitor 1A): ExTRI2; PMID 25733682, 25789873
- MED23 (mediator complex subunit 23): ExTRI2; PMID 29995456
- NF2 (NF2, moesin-ezrin-radixin like (MERLIN) tumor suppressor): ExTRI2 (3 up, 1 down); PMID 33984142
- BACE1 (beta-secretase 1): ExTRI2; PMID 35130621

Targets with no sign in the literature, given a positive sign by the database's default rules (67):
- STAR (steroidogenic acute regulatory protein): ExTRI2; PMID 37539861
- GLI2 (GLI family zinc finger 2): ExTRI2; PMID 22199256
- HDAC4 (histone deacetylase 4): ExTRI2; PMID 24714615
- FCER2 (Fc epsilon receptor II): ExTRI2; PMID 23087187
- PLEKHH2 (pleckstrin homology, MyTH4 and FERM domain containing H2): ExTRI2; PMID 27632998
- MTSS1 (MTSS I-BAR domain containing 1): ExTRI2; PMID 20181743
- MOV10 (Mov10 RNA helicase): ExTRI2; PMID 30731491
- CRIPTO3 (cripto, EGF-CFC family member 3): ExTRI2; PMID 26811383
- GRIA1 (glutamate ionotropic receptor AMPA type subunit 1): ExTRI2; PMID 23966700
- YWHAG (tyrosine 3-monooxygenase/tryptophan 5-monooxygenase activation protein gamma): ExTRI2; PMID 25789873
- DMD (dystrophin): ExTRI2; PMID 11259421
- TRIM63 (tripartite motif containing 63): ExTRI2; PMID 21921267
- MEF2C (myocyte enhancer factor 2C): NTNU Curated; PMID 21954104
- ATP2A2 (ATPase sarcoplasmic/endoplasmic reticulum Ca2+ transporting 2): ExTRI2; PMID 30286210
- TNFSF4 (TNF superfamily member 4): ExTRI2; PMID 23087187
- GPM6A (glycoprotein M6A): ExTRI2; PMID 28332716, 36943192
- CRHR1 (corticotropin releasing hormone receptor 1): ExTRI2; PMID 37672226
- HDAC1 (histone deacetylase 1): ExTRI2; PMID 30731491
- ETS1 (ETS proto-oncogene 1, transcription factor): ExTRI2; PMID 31167905
- GABRG3 (gamma-aminobutyric acid type A receptor subunit gamma3): ExTRI2; PMID 37672226
- MIR223 (microRNA 223): ExTRI2; PMID 34239357
- XIRP2 (xin actin binding repeat containing 2): ExTRI2; PMID 32738354
- FSD1L (fibronectin type III and SPRY domain containing 1 like): ExTRI2; PMID 19720801
- ARID5B (AT-rich interaction domain 5B): ExTRI2; PMID 35575404
- DMPK (DM1 protein kinase): ExTRI2; PMID 29648621
- FOXO3 (forkhead box O3): ExTRI2; PMID 21211055
- TNFSF10 (TNF superfamily member 10): ExTRI2; PMID 36639926
- HRC (histidine rich calcium binding protein): ExTRI2; PMID 15082771
- BCL2L1 (BCL2 like 1): ExTRI2; PMID 18438409
- RGS6 (regulator of G protein signaling 6): ExTRI2; PMID 37672226
- CTLA4 (cytotoxic T-lymphocyte associated protein 4): ExTRI2; PMID 35584230
- CEBPA (CCAAT enhancer binding protein alpha): ExTRI2; PMID 27297623
- TMEM100 (transmembrane protein 100): ExTRI2; PMID 36639926
- COX7A1 (cytochrome c oxidase subunit 7A1): ExTRI2; PMID 18222924
- SIK3 (SIK family kinase 3): ExTRI2; PMID 31697837
- TNNI2 (troponin I2, fast skeletal type): ExTRI2; PMID 27292777
- KLHL31 (kelch like family member 31): ExTRI2; PMID 28872460
- GADD45B (growth arrest and DNA damage inducible beta): ExTRI2; PMID 25789873
- HSPB7 (heat shock protein family B (small) member 7): ExTRI2; PMID 27632998
- PIEZO2 (piezo type mechanosensitive ion channel component 2): ExTRI2; PMID 32738354
- MEF2D (myocyte enhancer factor 2D): ExTRI2; PMID 24990518
- AGO3 (argonaute RISC catalytic component 3): ExTRI2; PMID 30731491
- RBBP5 (RB binding protein 5, histone lysine methyltransferase complex subunit): ExTRI2; PMID 30731491
- ELAVL2 (ELAV like RNA binding protein 2): ExTRI2; PMID 33564309
- SIX4 (SIX homeobox 4): GEREDB; PMID 18710939
- WASF2 (WASP family member 2): ExTRI2; PMID 30731491
- TGFBR3 (transforming growth factor beta receptor 3): ExTRI2; PMID 12399463
- PDCD1 (programmed cell death 1): ExTRI2; PMID 35584230
- OLFM4 (olfactomedin 4): Pavlidis2021; PMID 28115742
- MYRF (myelin regulatory factor): ExTRI2; PMID 21556048
- CR2 (complement C3d receptor 2): ExTRI2; PMID 23087187
- PTGDR (prostaglandin D2 receptor): ExTRI2; PMID 34169096
- CCND2 (cyclin D2): ExTRI2; PMID 18438409
- PRPH2 (peripherin 2): ExTRI2; PMID 20447394
- SIX1 (SIX homeobox 1): ExTRI2; PMID 26473286
- APC (APC regulator of Wnt signaling pathway): ExTRI2; PMID 25789873
- CIITA (class II major histocompatibility complex transactivator): ExTRI2; PMID 23087187
- CALCA (calcitonin related polypeptide alpha): ExTRI2; PMID 19461046
- LPL (lipoprotein lipase): ExTRI2; PMID 9524212
- ADSS1 (adenylosuccinate synthase 1): GEREDB; PMID 10636885
- FLNC (filamin C): ExTRI2; PMID 27632998
- RARRES2 (retinoic acid receptor responder 2): ExTRI2; PMID 28667250
- CA3 (carbonic anhydrase 3): ExTRI2; PMID 31614133
- SRPK3 (SRSF protein kinase 3): ExTRI2; PMID 16140986
- DSTN (destrin, actin depolymerizing factor): ExTRI2; PMID 27632998
- EGR2 (early growth response 2): ExTRI2; PMID 26660426
- CPEB3 (cytoplasmic polyadenylation element binding protein 3): ExTRI2; PMID 24990518
